Organism: Corynebacterium aurimucosum (strain ATCC 700975 / DSM 44827 / CIP 107346 / CN-1) (Corynebacterium nigricans)

Member: Pup--protein ligase, gene pafA (cauri_1264), UniProt C3PGA3, EC 6.3.1.19
  ATP + [prokaryotic ubiquitin-like protein]-L-glutamate + [protein]-L-lysine = ADP + phosphate + N(6)-([prokaryotic ubiquitin-like protein]-gamma-L-glutamyl)-[protein]-L-lysine.
  Evidence for the pathway: by sequence model
Member: Prokaryotic ubiquitin-like protein Pup, gene pup (cauri_1263), UniProt C3PGA2
  Function: Protein modifier that is covalently attached to lysine residues of substrate proteins, thereby targeting them for proteasomal degradation. The tagging system is termed pupylation.
  Evidence for the pathway: by sequence model

Pathway: proteasomal Pup-dependent pathway (protein degradation) in Corynebacterium aurimucosum (strain ATCC 700975 / DSM 44827 / CIP 107346 / CN-1) (Corynebacterium nigricans).
